IQSEC2 GEF activity is regulated by Ca(2+) and calmodulin (Hsap)
GO-CAM causal activity model. Organism: Homo sapiens.
Gene products: ARF6, CALM1, IQSEC2

Steps, upstream to downstream:
1. molecular sequestering activity, enabled by CALM1 [direct assay: PMID 37787765]
   input: IQSEC2 [PMID 37787765]
   part of: regulation of long-term synaptic depression [PMID 37787765]
   small-molecule inhibitor (-): calcium(2+)
   directly negatively regulates (-) step 2 (IQSEC2 guanyl-nucleotide exchange factor activity) [direct assay: PMID 37787765]
2. guanyl-nucleotide exchange factor activity, enabled by IQSEC2 [direct assay: PMID 30842726]
   input: ARF6 [PMID 30842726]
   part of: regulation of long-term synaptic depression [PMID 37787765]